SNORD14D (Homo sapiens): relations recorded in Comparative Toxicogenomics Database

SNORD14D is affected by Silver [PMID 26014281].